EC 2.4.1.9, inulosucrase (SABIO-RK enzyme)
Other names: sucrose:(2->1)-beta-D-fructan 1-beta-D-fructosyltransferase; sucrose 1-fructosyltransferase; sucrose:2,1-beta-D-fructan 1-beta-D-fructosyltransferase
Class: Transferases > Glycosyltransferases > Hexosyltransferases

Reactions measured:
- Sucrose + (2,1-beta-D-Fructosyl)n <-> Glucose + (2,1-beta-D-Fructosyl)n
- H2O + Sucrose <-> D-Glucose + D-Fructose